Organism: Homo sapiens
Source: DisGeNet, disease

Members (4):
- CACNB4, EFHC1, GABRA1, JRK

Category: Panayiotopoulos Syndrome